ATF5 (activating transcription factor 5)
Homo sapiens, OmniPath curated transcription factor targets

Targets, with the resources that list them (8):
- CCND3 (cyclin D3): CollecTRI, DoRothEA, ExTRI, GEREDB, GOA, TRRUST; PMID 16300731
- CYP2B6 (cytochrome P450 family 2 subfamily B member 6): CollecTRI, DoRothEA, ExTRI, GEREDB, SIGNOR, TRRUST; PMID 18332083
- SH2D1A (SH2 domain containing 1A): CollecTRI, DoRothEA, ExTRI, TRRUST; PMID 18832568
- DISC1 (DISC1 scaffold protein): CollecTRI, DoRothEA, RegNetwork, TRED, TRRUST; PMID 12812986
- BCL2 (BCL2 apoptosis regulator): CollecTRI, DoRothEA, ExTRI, TRRUST; PMID 21212266
- EGR1 (early growth response 1): CollecTRI, DoRothEA, ExTRI, NTNU.Curated, TRRUST; PMID 19531563, 21791614
- ID1 (inhibitor of DNA binding 1): CollecTRI, DoRothEA, TRRUST; PMID 18701499
- CREB1 (cAMP responsive element binding protein 1): CollecTRI, DoRothEA, TRRUST; PMID 17140605
